Chlorzoxazone
Mus musculus, Comparative Toxicogenomics Database, MeSH D002753

Interactions in context:
- CYP2E1 protein results in increased hydroxylation of Chlorzoxazone (PMID 10463382)
- CYP2E1 protein results in increased metabolism of Chlorzoxazone (PMID 25956474, 30503582, 31501917)
- [CYP2E1 protein results in increased metabolism of Chlorzoxazone] which results in increased abundance of 6-hydroxychlorzoxazone (PMID 31501917)
- [CYP2E1 protein results in increased metabolism of Chlorzoxazone] which results in increased chemical synthesis of 6-hydroxychlorzoxazone (PMID 30503582)
- Resveratrol inhibits the reaction [CYP2E1 protein results in increased metabolism of Chlorzoxazone] (PMID 25956474)
